Left side:
- ubiquinol-8: CHEBI:61682; formula C49H76O4, charge 0; SMILES COc1c(O)c(C)c(C/C=C(\C)CC/C=C(\C)CC/C=C(\C)CC/C=C(\C)CC/C=C(\C)CC/C=C(\C)CC/C=C(\C)CCC=C(C)C)c(O)c1OC
- 2 x O2 [dioxygen]: CHEBI:15379; formula O2, charge 0; SMILES O=O
Right side:
- 2 x superoxide: CHEBI:18421; formula O2, charge -1; SMILES [O][O-]
- 2 x H(+) [hydron]: CHEBI:15378; formula H, charge 1; SMILES [H+]
- ubiquinone-8: CHEBI:61683; formula C49H74O4, charge 0; SMILES COC1=C(OC)C(=O)C(C/C=C(\C)CC/C=C(\C)CC/C=C(\C)CC/C=C(\C)CC/C=C(\C)CC/C=C(\C)CC/C=C(\C)CCC=C(C)C)=C(C)C1=O
Reaction SMILES (left to right): COC1=C(O)C(C)=C(C/C=C(\C)CC/C=C(\C)CC/C=C(\C)CC/C=C(\C)CC/C=C(\C)CC/C=C(\C)CC/C=C(\C)CCC=C(C)C)C(O)=C1OC.O=O.O=O>>[O][O-].[O][O-].COC1=C(OC)C(=O)C(C/C=C(\C)CC/C=C(\C)CC/C=C(\C)CC/C=C(\C)CC/C=C(\C)CC/C=C(\C)CC/C=C(\C)CCC=C(C)C)=C(C)C1=O.[H+].[H+]
Status: approved, chemically balanced.

Literature: PMID:15613473

These participants make up RHEA:29175: ubiquinol-8 + 2 O2 = 2 superoxide + ubiquinone-8 + 2 H(+)
Specific form of: a ubiquinol + 2 O2 = 2 superoxide + a ubiquinone + 2 H(+) (RHEA:29171)
